# Saposin stimulation of GBA and GALC
KEGG network element N00642, Homo sapiens
Type: Reference

[Definition]
PSAP -> (GBA,GALC)

[Steps]
(1) PSAP activates (GBA,GALC) (GBA1, GBA2, GALC).

[Genes]
PSAP; prosaposin (GeneID 5660)
GBA; glucosylceramidase beta (GeneID 2629)
GBA2; glucosylceramidase beta 2 (GeneID 57704)
GALC; galactosylceramidase (GeneID 2581)

[Network maps]
Sphingolipid degradation (nt06014)

[Pathways]
Sphingolipid metabolism (hsa00600)
